Pathway: farnesyl diphosphate biosynthesis
Organism: African swine fever virus (isolate Pig/Kenya/KEN-50/1950) (ASFV)

Class: Isoprenoid biosynthesis

Sub-pathway: farnesyl diphosphate from geranyl diphosphate and isopentenyl diphosphate
Step 1 of 1: Trans-prenyltransferase, gene Ken-086, UniProt P0C9E2, EC 2.5.1.-, 2.5.1.1, 2.5.1.29, 2.5.1.10
  isopentenyl diphosphate + dimethylallyl diphosphate = (2E)-geranyl diphosphate + diphosphate [RHEA:22408]
  isopentenyl diphosphate + (2E)-geranyl diphosphate = (2E,6E)-farnesyl diphosphate + diphosphate [RHEA:19361]
  isopentenyl diphosphate + (2E,6E)-farnesyl diphosphate = (2E,6E,10E)-geranylgeranyl diphosphate + diphosphate [RHEA:17653]
  isopentenyl diphosphate + (2E,6E,10E)-geranylgeranyl diphosphate = (2E,6E,10E,14E)-geranylfarnesyl diphosphate + diphosphate [RHEA:25694]
  Cofactors: Mg(2+)
  Location: Host endoplasmic reticulum. Host membrane; Single-pass membrane protein
